Relations of Homo sapiens PKD1P3 in Comparative Toxicogenomics Database, through Pathway Commons

PKD1P3 is affected by sodium arsenite [PMID 34032870].